St8sia6 (MGI:MGI:2386797)
GO-CAM causal activity model. Organism: Mus musculus.

Annotated activities:
- St8sia6 acts causally upstream of or within carbohydrate biosynthetic process [PMID 11980897]
- St8sia6 acts causally upstream of or within blastocyst hatching [PMID 27869233]
- St8sia6 acts causally upstream of or within glycolipid biosynthetic process [PMID 11980897]
- St8sia6 acts causally upstream of or within protein O-linked glycosylation [PMID 11980897]
- St8sia6 has sialyltransferase activity [PMID 11980897]
Other statements:
- St8sia6 (located in membrane) [PMID 11980897]